Candidate Homo sapiens genes, from OCR of the figure and alias matching: ILK, CASP3, CTNNB1, MICE
Candidate Mus musculus genes, from OCR of the figure and alias matching: Ilk, Casp3, Ctnnb1

Caption: Living B. breve A1 in the gut lumen leads to a decrease in seizure susceptibility via an ILK-dependent signaling pathway, the mechanism of which is caused by a still-unknown signal via the gut–brain axis. ILK is a cytoplasmic serine/threonine kinase that mediates signal transduction derived from integrin and growth factors [38]. ILK interacts with the cytoplasmic domain of β1-integrin and functions as a scaffold protein bridging integrin and the actin cytoskeleton and various intracellular signaling pathways that regulate cell survival, proliferation, and migration [39]. In integrin-mediated cell survival signaling, ILK, one of the kinases in the cell survival pathway [29,30], and its downstream molecule Akt exert neuroprotective effects against hippocampal cell death after epileptic seizure [21,37]. The figure shows representative ILK-dependent cell growth and survival signaling pathways [42]. In the present study, B. breve A1-induced Akt activation occurred after PTZ injection, and the ILK inhibitor Cpd22 completely blocked its activation. At the same time, Cpd22 nullified the inhibitory effect of B. breve A1 on PTZ-induced seizures. Moreover, B. breve A1 recovered the decreased protein expression level of neuropsin, which is one of the plasticity-related extracellular proteases [26]. Therefore, we propose that B. breve A1-induced ILK activation promotes the phosphorylation of the key target signal proteins, including Akt, essential for integrin-dependent cell survival and proliferation, and exerts neuroprotective action against hippocampal cell death and abnormal changes in synaptic plasticity after epileptic seizures, resulting in decreased seizure susceptibility following the chronic administration of PTZ. Abbreviations: mTORC, mammalian target of rapamycin complex; Casp3, caspase-3; MMP, matrix metalloproteinase; GSK-3β, glycogen synthase kinase-3β
Paper: Oral Administration of Probiotic Bifidobacterium breve Ameliorates Tonic–Clonic Seizure in a Pentylenetetrazole-Induced Kindling Mouse Model via Integrin-Linked Kinase Signaling. Toshiaki Ishii, et al. Int J Mol Sci. 2024 Sep;25(17). PMC11395544, F9
Pathway figure: Oral Administration of Probiotic Bifidobacterium breve Ameliorates Tonic–Clonic Seizure in a Pentylenetetrazole-Induced Kindling Mouse Model via Integrin-Linked Kinase Signaling
